Reaction: CDP-1,2-diacyl-sn-glycerol(20:5(5Z,8Z,11Z,14Z,17Z)/16:1(9Z)) (MNXM1092668) + diphosphate (MNXM11) = 1-5,8,11,14,17-eicosapentaenoyl-2-9-hexadecenoyl-sn-glycerol-3-phosphate (MNXM1093574) + CTP (MNXM1103718)
Not balanced or not checked.
Compounds:
- CDP-1,2-diacyl-sn-glycerol(20:5(5Z,8Z,11Z,14Z,17Z)/16:1(9Z)) (MNXM1092668; biggM:cdp12dgr205n31619Z)
- diphosphate (MNXM11; chebi:33019), HO7P2, charge -3, SMILES [H]OP(=O)([O-])OP(=O)([O-])[O-]
- 1-5,8,11,14,17-eicosapentaenoyl-2-9-hexadecenoyl-sn-glycerol-3-phosphate (MNXM1093574; biggM:pa205n31619Z)
- CTP (MNXM1103718; chebi:37563), C9H12N3O14P3, charge -4, SMILES NC1=NC(=O)N([C@@H]2O[C@H](COP(=O)([O-])OP(=O)([O-])OP(=O)([O-])[O-])[C@@H](O)[C@H]2O)C=C1

The same reaction in each source database:
- BiGG: Diphosphate + CDP-1,2-diacyl-sn-glycerol(20:5(5Z,8Z,11Z,14Z,17Z)/16:1(9Z)) = CTP C9H12N3O14P3 + H+ + 1-5,8,11,14,17-eicosapentaenoyl-2-9-hexadecenoyl-sn-glycerol-3-phosphate

Names: CDP-diacylglycerol synthase(20:5(5Z,8Z,11Z,14Z,17Z)/16:1(9Z))

Source identifiers: BiGG CDPDAGS_EPA_HDE_c
MetaNetX MNXR155100
